Complex: TGF-beta-receptor type I homodimer complex
Organism: Rattus norvegicus
Source: CORUM 5.0

Subunits:
Tgfbr1